Published model mus_musculus: Glyoxylate and dicarboxylate metabolism
Organism: an organism that the file does not name
7 reactions.
The model file names no subsystems; reactions are grouped by the subsystem or pathway that their identifiers have in BiGG, VMH, KEGG or MetaCyc, so a group may be only a fragment of its pathway.

1. hydrogen-peroxide:hydrogen-peroxide oxidoreductase
   2 H2O2 → 2 H2O + Oxygen  (cytosol)

2. glycine synthase
   NAD+_mt [mitochondria] + Glycine_mt [cytosol] + Tetrahydrofolate_mt [mitochondria] ⇌ NADH_mt [cytosol] + CO2_mt [cytosol] + NH3_mt [cytosol] + H+_mt [cytosol] + 5,10-Methylenetetrahydrofolate_mt [mitochondria]

3. glycine synthase
   Glycine + Tetrahydrofolate ⇌ NADH + CO2 + NH3 + H+ + 5,10-Methylenetetrahydrofolate  (cytosol)

4. 2-Phosphoglycolate phosphohydrolase
   H2O + 2-Phosphoglycolate → Glycolate  (cytosol)

5. (S)-2-Hydroxy-acid:oxygen 2-oxidoreductase
   Oxygen + Glycolate → H2O2 + Glyoxylate  (cytosol)

6. Glycolate:NADP+ oxidoreductase
   NADPH + Glyoxylate + H+ → Glycolate  (cytosol)

7. Hydroxypyruvate ketol-isomerase
   Hydroxypyruvate → 2-Hydroxy-3-oxopropanoate  (cytosol)